Thiamine-related genes and reactions
Impact of spatial organization on a novel auxotrophic interaction among soil microbes. Xue Jiang, et al. ISME J. 2018 Jun;12(6):1443-1456. PMC5955953, F2

Thiamine-related genes and reactions. a Overview of the thiamine biosynthesis pathway in Saccharomyces cerevisiae based on Ref. [], and as included in the KEGG metabolic pathways (Pathway: sce00730) []. Yellow boxes indicate genes encoding for the enzymes in the corresponding reactions. Red borders indicate genes for which there are S. cerevisiae homologs in S. indica (see Methods). b Simplified schematic of central metabolism in eukaryotic cells with cytosol and mitochondria compartments indicated. Orange enclosures show reactions of the central metabolism, while blue boxes show essential enzymes catalyzing these reactions and requiring ThPP as a co-factor (shown in green). Green oval indicates ThPP . Red boxes indicate the positions inside a cell

Candidate Homo sapiens genes, from OCR of the figure and alias matching: IMMT, PLP1, SAFB
